COL11A2 mutation
KEGG variant 1302v1, Homo sapiens
Type: Loss of function
Gene: COL11A2  collagen type XI alpha 2 chain

[Variations]
* mutations; OmimVar: 120290

[Networks]
* Cytoskeleton in muscle cells (nt06539)

[Diseases]
* Deafness, autosomal dominant (H00604)
* Deafness, autosomal recessive (H00605)
* Stickler syndrome (H02072)
* Oto-spondylo-megaepiphyseal dysplasia (H02079)
* Fibrochondrogenesis (H02080)

[References]
* McGuirt WT et al. Mutations in COL11A2 cause non-syndromic hearing loss (DFNA13). Nat Genet 23:413-9 (1999) doi:10.1038/70516
* Tompson SW et al. Dominant and recessive forms of fibrochondrogenesis resulting from mutations at a second locus, COL11A2. Am J Med Genet A 158A:309-14 (2012) doi:10.1002/ajmg.a.34406
* Chakchouk I et al. Novel mutations confirm that COL11A2 is responsible for autosomal recessive non-syndromic hearing loss DFNB53. Mol Genet Genomics 290:1327-34 (2015) doi:10.1007/s00438-015-0995-9
